Transport, extracellular in Homo sapiens (part 15 of 15)
Subsystem of Swainston2016 - Reconstruction of human metabolic network (Recon 2.2) (BioModels MODEL1603150001), a genome-scale metabolic model of Homo sapiens. It holds 1472 reactions and 242 genes.

1378. ATP-binding Cassette (ABC) TCDB:3.A.1.208.7
   H2O [cytoplasm] + ATP(4-) [cytoplasm] + 7,9-dihydro-1H-purine-2,6,8(3H)-trione [cytoplasm] -> ADP(3-) [cytoplasm] + H+ [cytoplasm] + phosphate [cytoplasm] + 7,9-dihydro-1H-purine-2,6,8(3H)-trione [extracellular space]
   Genes: ABCC4 [HGNC:55]
   Evidence: PMID 16586096

1379. Organic anion transporter 5 Utilized transport
   20-HETE(1-) [extracellular space] <-> 20-HETE(1-) [cytoplasm]
   Genes: SLC22A10 [HGNC:18057]
   Evidence: PMID 11023036, 12739169, 12856180, 12883891, 1554704, 18021224, 4553030, 793184, 8725559, 8781017

1380. transport of Alanylalanine by the apical PEPT1 amino acid transporters across the brush border cells of the enterocytes of the intestine and renal cells
   H+ [extracellular space] + D-alanyl-D-alanine [extracellular space] -> H+ [cytoplasm] + D-alanyl-D-alanine [cytoplasm]
   Genes: SLC15A1 [HGNC:10920]
   Evidence: PMID 10330047, 14965252, 14977407, 7858848
   Note: PEPT1 appears to transport all di- and tri- peptides across the brush border of the intestinal cells (Sareen S. Gropper, Jack L. Smith, James L. Groff (2009) Advanced nutrition and human metabolism, Wadsworth cengage learning, 5th edition, page 193). PEPT1 is expressed highly in intestinal cells where as PEPT2 is localized to renal cells (PMID: 10330047).

1381. transport of L-Carnosine by the apical PEPT1 amino acid transporters across the brush border cells of the enterocytes of the intestine and renal cells
   H+ [extracellular space] + carnosine [extracellular space] -> H+ [cytoplasm] + carnosine [cytoplasm]
   Genes: SLC15A1 [HGNC:10920]
   Evidence: PMID 10330047, 14965252, 14977407, 7858848
   Note: PEPT1 appears to transport all di- and tri- peptides across the brush border of the intestinal cells (Sareen S. Gropper, Jack L. Smith, James L. Groff (2009) Advanced nutrition and human metabolism, Wadsworth cengage learning, 5th edition, page 193). PEPT1 is expressed highly in intestinal cells where as PEPT2 is localized to renal cells (PMID: 10330047).

1382. transport of Adenosylcobalamin into the intestine
   cobamamide [extracellular space] -> cobamamide [cytoplasm]
   Note: Cobalamin binds intrinsic factor and then the complex binds cubilin and amnionless (that serve as anchors for the receptor). Even though megalin (MAG) and receptor-associated protein (RAP) can interact with CUB, the precise role if any, of these proteins in CUB-mediated absorption of IF-Cbl has not been determined (PMCID: PMC2809139). absorption of cobalamin can also occur by simple diffusion along the entire small intestine, this accounts for 1-3% of the dieatry vitamin, however significant role under pharmacological doses (G.F.M. Ball (2006) Vitamins their role in the human body, Blackwell p

1383. CHOLESTTDe vesicular transport
   cholesterol [cytoplasm] -> cholesterol [extracellular space]
   Note: transported in chylomicrons into lymph

1384. folate uptake into the enterocytes
   H+ [extracellular space] + folic acid [extracellular space] -> H+ [cytoplasm] + folic acid [cytoplasm]
   Genes: SLC46A1 [HGNC:30521]
   Evidence: PMID 19762432
   Note: carrier protein mediated. H+ symport. Mutations in this gene is associated with hereditary folate mal-absorption syndrome (IEM) (PMID: 19762432) .

1385. transport of Glycyl-glycine by the apical PEPT1 amino acid transporters across the brush border cells of the enterocytes of the intestine and renal cells
   glycylglycine [extracellular space] -> glycylglycine [cytoplasm]
   Genes: SLC15A1 [HGNC:10920]
   Evidence: PMID 10330047, 14965252, 14977407, 7858848
   Note: PEPT1 appears to transport all di- and tri- peptides across the brush border of the intestinal cells (Sareen S. Gropper, Jack L. Smith, James L. Groff (2009) Advanced nutrition and human metabolism, Wadsworth cengage learning, 5th edition, page 193). PEPT1 is expressed highly in intestinal cells where as PEPT2 is localized to renal cells (PMID: 10330047).

1386. transport of Glycylleucine by the apical PEPT1 amino acid transporters across the brush border cells of the enterocytes of the intestine and renal cells
   H+ [extracellular space] + Glycylleucine [extracellular space] -> H+ [cytoplasm] + Glycylleucine [cytoplasm]
   Genes: SLC15A1 [HGNC:10920]
   Evidence: PMID 10330047, 14965252, 14977407, 7858848
   Note: PEPT1 appears to transport all di- and tri- peptides across the brush border of the intestinal cells (Sareen S. Gropper, Jack L. Smith, James L. Groff (2009) Advanced nutrition and human metabolism, Wadsworth cengage learning, 5th edition, page 193). PEPT1 is expressed highly in intestinal cells where as PEPT2 is localized to renal cells (PMID: 10330047).

1387. transport of Glycylphenylalanine by the apical PEPT1 amino acid transporters across the brush border cells of the enterocytes of the intestine and renal cells
   H+ [extracellular space] + Glycylphenylalanine [extracellular space] -> H+ [cytoplasm] + Glycylphenylalanine [cytoplasm]
   Genes: SLC15A1 [HGNC:10920]
   Evidence: PMID 10330047, 14965252, 14977407, 7858848
   Note: PEPT1 appears to transport all di- and tri- peptides across the brush border of the intestinal cells (Sareen S. Gropper, Jack L. Smith, James L. Groff (2009) Advanced nutrition and human metabolism, Wadsworth cengage learning, 5th edition, page 193). PEPT1 is expressed highly in intestinal cells where as PEPT2 is localized to renal cells (PMID: 10330047).

1388. transport of Glycylproline by the apical PEPT1 amino acid transporters across the brush border cells of the enterocytes of the intestine and renal cells
   H+ [extracellular space] + Gly-Pro [extracellular space] -> H+ [cytoplasm] + Gly-Pro [cytoplasm]
   Genes: SLC15A1 [HGNC:10920]
   Evidence: PMID 10330047, 14965252, 14977407, 7858848
   Note: PEPT1 appears to transport all di- and tri- peptides across the brush border of the intestinal cells (Sareen S. Gropper, Jack L. Smith, James L. Groff (2009) Advanced nutrition and human metabolism, Wadsworth cengage learning, 5th edition, page 193). PEPT1 is expressed highly in intestinal cells where as PEPT2 is localized to renal cells (PMID: 10330047).

1389. Transport of Glycylsarcosine by the apical PEPT1 amino acid transporters across the brush border cells of the enterocytes of the intestine, renal cells and brain.
   H+ [extracellular space] + Glycylsarcosine [extracellular space] -> H+ [cytoplasm] + Glycylsarcosine [cytoplasm]
   Genes: SLC15A1 [HGNC:10920]
   Evidence: PMID 10330047, 20571525, 14965252, 14977407, 7858848
   Note: PEPT1 appears to transport all di- and tri- peptides across the brush border of the intestinal cells (Sareen S. Gropper, Jack L. Smith, James L. Groff (2009) Advanced nutrition and human metabolism, Wadsworth cengage learning, 5th edition, page 193). PEPT1 is expressed highly in intestinal cells where as PEPT2 is localized to renal cells (PMID: 10330047). glycine-sarcosine is also transported accros the brain specifically by PEPT2 (PMID: 20571525).

1390. transport of Leucylglycine by the apical PEPT1 amino acid transporters across the brush border cells of the enterocytes of the intestine and renal cells
   H+ [extracellular space] + Leucylglycine [extracellular space] -> H+ [cytoplasm] + Leucylglycine [cytoplasm]
   Genes: SLC15A1 [HGNC:10920]
   Evidence: PMID 10330047, 14965252, 14977407, 7858848
   Note: PEPT1 appears to transport all di- and tri- peptides across the brush border of the intestinal cells (Sareen S. Gropper, Jack L. Smith, James L. Groff (2009) Advanced nutrition and human metabolism, Wadsworth cengage learning, 5th edition, page 193). PEPT1 is expressed highly in intestinal cells where as PEPT2 is localized to renal cells (PMID: 10330047).

1391. transport of Leucylleucine by the apical PEPT1 amino acid transporters across the brush border cells of the enterocytes of the intestine and renal cells
   H+ [extracellular space] + Leucylleucine [extracellular space] -> H+ [cytoplasm] + Leucylleucine [cytoplasm]
   Genes: SLC15A1 [HGNC:10920]
   Evidence: PMID 10330047, 14965252, 14977407, 7858848
   Note: PEPT1 appears to transport all di- and tri- peptides across the brush border of the intestinal cells (Sareen S. Gropper, Jack L. Smith, James L. Groff (2009) Advanced nutrition and human metabolism, Wadsworth cengage learning, 5th edition, page 193). PEPT1 is expressed highly in intestinal cells where as PEPT2 is localized to renal cells (PMID: 10330047).

1392. release of nicotinamide at the basolateral surface
   nicotinamide [cytoplasm] -> nicotinamide [extracellular space]
   Note: diffusion process. Hypothetically created. Nothing much is known about nicain exit from the enterocytes.

1393. PCHOLHSTDe
   phosphatidylcholine [cytoplasm] -> phosphatidylcholine [extracellular space]
   Note: transported in chylomicrons into lymph

1394. transport of Prolylglycine by the apical PEPT1 amino acid transporters across the brush border cells of the enterocytes of the intestine and renal cells
   H+ [extracellular space] + L-prolylglycine [extracellular space] -> H+ [cytoplasm] + L-prolylglycine [cytoplasm]
   Genes: SLC15A1 [HGNC:10920]
   Evidence: PMID 10330047, 14965252, 14977407, 7858848
   Note: PEPT1 appears to transport all di- and tri- peptides across the brush border of the intestinal cells (Sareen S. Gropper, Jack L. Smith, James L. Groff (2009) Advanced nutrition and human metabolism, Wadsworth cengage learning, 5th edition, page 193). PEPT1 is expressed highly in intestinal cells where as PEPT2 is localized to renal cells (PMID: 10330047).

1395. diffusion of sorbitol into the enterocytes
   sorbitol [extracellular space] -> sorbitol [cytoplasm]

1396. TAGHSTDe
   triglyceride [cytoplasm] -> triglyceride [extracellular space]
   Note: transported in chylomicrons into lymph

1397. XOLEST2HSTDle
   cholesterol ester [cytoplasm] -> cholesterol ester [extracellular space]
   Note: transported in chylomicrons into lymph

1398. hydrolysis of cholesterol ester by cholesterol esterase, EC 3.1.1.13
   H2O + cholesterol ester -> H+ + cholesterol + fatty acid anion  (extracellular space)
   Genes: LIPA [HGNC:6617]

1399. RTOTAL transport
   fatty acid anion [extracellular space] <-> fatty acid anion [cytoplasm]
   Evidence: PMID 14598172

1400. uptake of Rtotal by enterocytes
   ATP(4-) [cytoplasm] + coenzyme A(4-) [cytoplasm] + fatty acid anion [extracellular space] + 4 H+ [cytoplasm] -> AMP(2-) [cytoplasm] + diphosphate(3-) [cytoplasm] + fatty acyl-CoA [cytoplasm]
   Evidence: PMID 12856180, 10518211, 20086080, 2009
   Note: major intestinal fatty acid transport protein, may also act in co-ordination with acyl co-A synthetase. The transport is ATP driven, further the transporter itself has fatty acid activating enzymic properties (PMID: 12856180).

1401. Transport of q10
   coenzyme Q10 [extracellular space] <-> coenzyme Q10 [cytoplasm]

1402. uptake of food iron by DMT1 transporter
   H+ [extracellular space] + iron(2+) [extracellular space] -> H+ [cytoplasm] + iron(2+) [cytoplasm]
   Genes: SLC11A2 [HGNC:10908]

1403. transport of ferrous iron into blood
   iron(3+) [cytoplasm] -> iron(3+) [extracellular space]
   Genes: SLC40A1 [HGNC:10909]

1404. difussion of glycerol accross the brush border membrane
   glycerol [extracellular space] <-> glycerol [cytoplasm]

1405. NODe
   nitric oxide [cytoplasm] <-> nitric oxide [extracellular space]

1406. release of heme into the blood
   ferroheme b [cytoplasm] -> ferroheme b [extracellular space]
   Note: feline leukemia virus subgroup receptor c is responsible for heme transport into the protal blood.

1407. diffusion of putriscine into the endothelial cells
   1,4-butanediammonium [extracellular space] <-> 1,4-butanediammonium [cytoplasm]
   Evidence: PMID 11564949, 9505881
   Note: putriscine uptake by the cells via passive diffusion, reported to be more rapid at the basolateral side.

1408. transport of ubiquinol into lymph
   ubiquinol-10 [cytoplasm] <-> ubiquinol-10 [extracellular space]
   Note: plasma concentration of ubiquinol indicates healthy state of an individual.

1409. Exit of sulfocysteine into extra-cellular space
   S-sulfo-L-cysteine [cytoplasm] <-> S-sulfo-L-cysteine [extracellular space]
   Evidence: PMID 2621485
   Note: sulfocysteine is exfreted in urine

1410. SPMTDe
   spermidine(3+) [extracellular space] <-> spermidine(3+) [cytoplasm]

1411. absorption for spermine across the basolateral side
   spermine(4+) [extracellular space] <-> spermine(4+) [cytoplasm]
   Genes: SLC22A1 [HGNC:10963]
   Note: polyamines are taken up by diffusion process, although specific carriers and para-cellular transport has also been documented.

1412. Transport of 3-(4-hydroxyphenyl)pyruvate
   3-(4-hydroxyphenyl)pyruvate [extracellular space] <-> 3-(4-hydroxyphenyl)pyruvate [cytoplasm]

1413. Transport of 3-methyl-2-oxobutanoate
   3-methyl-2-oxobutanoate [extracellular space] <-> 3-methyl-2-oxobutanoate [cytoplasm]

1414. Transport of 3-methyl-2-oxopentanoate
   3-methyl-2-oxovalerate [extracellular space] <-> 3-methyl-2-oxovalerate [cytoplasm]

1415. Transport of 4-methyl-2-oxopentanoate
   4-methyl-2-oxopentanoate [extracellular space] <-> 4-methyl-2-oxopentanoate [cytoplasm]

1416. Transport of 5-S-methyl-5-thioadenosine
   5'-S-methyl-5'-thioadenosine [extracellular space] <-> 5'-S-methyl-5'-thioadenosine [cytoplasm]

1417. Transport of S-adenosyl-L-homocysteine
   S-adenosyl-L-homocysteine [extracellular space] <-> S-adenosyl-L-homocysteine [cytoplasm]

1418. Transport of 5-amino-1-(5-phospho-D-ribosyl)imidazole-4-carboxamide(2-)
   5-amino-1-(5-phospho-D-ribosyl)imidazole-4-carboxamide(2-) [extracellular space] <-> 5-amino-1-(5-phospho-D-ribosyl)imidazole-4-carboxamide(2-) [cytoplasm]

1419. Transport of anthranilate
   anthranilate [extracellular space] <-> anthranilate [cytoplasm]

1420. Transport of N-carbamoyl-L-aspartate
   N-carbamoyl-L-aspartate(2-) [extracellular space] <-> N-carbamoyl-L-aspartate(2-) [cytoplasm]

1421. Transport of L-malate
   (S)-malate(2-) [extracellular space] <-> (S)-malate(2-) [cytoplasm]

1422. L-iduronate transport, extracellular
   aldehydo-L-iduronate [extracellular space] <-> aldehydo-L-iduronate [cytoplasm]

1423. cis-aconitate transport
   cis-aconitate(3-) [extracellular space] <-> cis-aconitate(3-) [cytoplasm]

1424. glycerol 3-phosphate transport
   sn-glycerol 3-phosphate(2-) [extracellular space] <-> sn-glycerol 3-phosphate(2-) [cytoplasm]

1425. vitamin E transport by SCARB1
   (+)-alpha-tocopherol [extracellular space] -> (+)-alpha-tocopherol [cytoplasm]
   Genes: SCARB1 [HGNC:1664] and NPC1L1 [HGNC:7898]
   Evidence: PMID 15135148, 15213020, 16380385, 17320165, 18403720, 24653705
   Note: vitamin E uptake is similar to cholesterol, although passive diffusion has been observed, receptor mediated transport is faster.

1426. efflux of alpha-Tocopherol into the lyphatics in chylomicrons
   H2O [cytoplasm] + ATP(4-) [cytoplasm] + (+)-alpha-tocopherol [cytoplasm] -> ADP(3-) [cytoplasm] + H+ [cytoplasm] + phosphate [cytoplasm] + (+)-alpha-tocopherol [extracellular space]
   Genes: ABCA1 [HGNC:29]
   Evidence: PMID 15213020, 17320165
   Note: ATP binding cassete required for efflux of the vitamin E into the lymph form the enterocytes.

1427. fatty acid transport via diffusion
   all-cis-icosa-8,11,14-trienoate [extracellular space] <-> all-cis-icosa-8,11,14-trienoate [cytoplasm]
   Genes: SLC27A5 [HGNC:10999]
   Evidence: PMID 11788354, 12864740

1428. ATP-binding Cassette (ABC) TCDB:3.A.1.211.1
   H2O [cytoplasm] + ATP(4-) [cytoplasm] + all-cis-icosa-8,11,14-trienoate [cytoplasm] -> ADP(3-) [cytoplasm] + H+ [cytoplasm] + phosphate [cytoplasm] + all-cis-icosa-8,11,14-trienoate [extracellular space]
   Genes: ABCA1 [HGNC:29]
   Evidence: PMID 16858612

1429. fatty acid transport via diffusion
   elaidate [extracellular space] <-> elaidate [cytoplasm]
   Genes: SLC27A2 [HGNC:10996]
   Evidence: PMID 11788354, 12864740

1430. ATP-binding Cassette (ABC) TCDB:3.A.1.211.1
   H2O [cytoplasm] + ATP(4-) [cytoplasm] + elaidate [cytoplasm] -> ADP(3-) [cytoplasm] + H+ [cytoplasm] + phosphate [cytoplasm] + elaidate [extracellular space]
   Genes: ABCA1 [HGNC:29]
   Evidence: PMID 16858612

1431. fatty acid transport via diffusion
   palmitoleate [extracellular space] <-> palmitoleate [cytoplasm]
   Genes: SLC27A2 [HGNC:10996]
   Evidence: PMID 11788354, 12864740

1432. ATP-binding Cassette (ABC) TCDB:3.A.1.211.1
   H2O [cytoplasm] + ATP(4-) [cytoplasm] + palmitoleate [cytoplasm] -> ADP(3-) [cytoplasm] + H+ [cytoplasm] + phosphate [cytoplasm] + palmitoleate [extracellular space]
   Genes: ABCA1 [HGNC:29]
   Evidence: PMID 16858612

1433. Histamine uniport
   histaminium [extracellular space] <-> histaminium [cytoplasm]
   Genes: SLC22A2 [HGNC:10966] or SLC22A3 [HGNC:10967] or SLC22A5 [HGNC:10969]
   Evidence: PMID 12883891
   Note: SAB electrogenic, Na indepdendent & rev NJ

1434. Histamine secretion via secretory vesicle (ATP driven)
   H2O [cytoplasm] + ATP(4-) [cytoplasm] + histaminium [cytoplasm] -> ADP(3-) [cytoplasm] + H+ [cytoplasm] + phosphate [cytoplasm] + histaminium [extracellular space]
   Genes: SLC18A1 [HGNC:10934] or SLC18A2 [HGNC:10935]
   Evidence: PMID 12827358, 15383652
   Note: SAB This reaction represents the ATP driven secretion of hista from the cell. It leaves out the vesicle because that is not a compartment. ATP:H ratio is assumed as 1:3 for vacuolar ATPase and substrate:h ratio is 1:2. This gives a 3:2 ratio for substrate:ATP

1435. Linoleic acid (n-C18:2) transport in via diffusion
   linoleate [extracellular space] <-> linoleate [cytoplasm]
   Genes: SLC27A5 [HGNC:10999]
   Evidence: PMID 11788354, 12864740

1436. ATP-binding Cassette (ABC) TCDB:3.A.1.211.1
   H2O [cytoplasm] + ATP(4-) [cytoplasm] + linoleate [cytoplasm] -> ADP(3-) [cytoplasm] + H+ [cytoplasm] + phosphate [cytoplasm] + linoleate [extracellular space]
   Genes: ABCA1 [HGNC:29]
   Evidence: PMID 16858612

1437. uptake of linoleic acid by the enterocytes
   ATP(4-) [cytoplasm] + coenzyme A(4-) [cytoplasm] + linoleate [extracellular space] -> AMP(2-) [cytoplasm] + diphosphate(3-) [cytoplasm] + linoleoyl-CoA [cytoplasm]
   Evidence: PMID 12856180, 10518211, 20086080, 2009
   Note: major intestinal fatty acid transport protein, may also act in co-ordination with acyl co-A synthetase. The transport is ATP driven, further the transporter itself has fatty acid activating enzymic properties (PMID: 12856180).

1438. fatty acid transport via diffusion
   alpha-linolenate [extracellular space] <-> alpha-linolenate [cytoplasm]
   Genes: SLC27A5 [HGNC:10999]
   Evidence: PMID 11788354, 12864740

1439. ATP-binding Cassette (ABC) TCDB:3.A.1.211.1
   H2O [cytoplasm] + ATP(4-) [cytoplasm] + alpha-linolenate [cytoplasm] -> ADP(3-) [cytoplasm] + H+ [cytoplasm] + phosphate [cytoplasm] + alpha-linolenate [extracellular space]
   Genes: ABCA1 [HGNC:29]
   Evidence: PMID 16858612

1440. fatty acid transport via diffusion
   gamma-linolenate [extracellular space] <-> gamma-linolenate [cytoplasm]
   Genes: SLC27A5 [HGNC:10999]
   Evidence: PMID 11788354, 12864740

1441. ATP-binding Cassette (ABC) TCDB:3.A.1.211.1
   H2O [cytoplasm] + ATP(4-) [cytoplasm] + gamma-linolenate [cytoplasm] -> ADP(3-) [cytoplasm] + H+ [cytoplasm] + phosphate [cytoplasm] + gamma-linolenate [extracellular space]
   Genes: ABCA1 [HGNC:29]
   Evidence: PMID 16858612

1442. fatty acid transport via diffusion
   (15Z)-tetracosenoate [extracellular space] <-> (15Z)-tetracosenoate [cytoplasm]
   Evidence: PMID 11788354, 12864740

1443. fatty acid transport via diffusion
   oleate [extracellular space] <-> oleate [cytoplasm]
   Genes: SLC27A5 [HGNC:10999]
   Evidence: PMID 11788354, 12864740

1444. ATP-binding Cassette (ABC) TCDB:3.A.1.211.1
   H2O [cytoplasm] + ATP(4-) [cytoplasm] + oleate [cytoplasm] -> ADP(3-) [cytoplasm] + H+ [cytoplasm] + phosphate [cytoplasm] + oleate [extracellular space]
   Genes: ABCA1 [HGNC:29]
   Evidence: PMID 16858612

1445. Phylloquinone transport
   H2O [cytoplasm] + ATP(4-) [cytoplasm] + phylloquinone [extracellular space] -> ADP(3-) [cytoplasm] + H+ [cytoplasm] + phosphate [cytoplasm] + phylloquinone [cytoplasm]

1446. transport of vit K into lymph
   phylloquinone [cytoplasm] -> phylloquinone [extracellular space]
   Evidence: PMID 18841274
   Note: vit K release into lymph via chylomicrons

1447. D-proline reversible transport via proton symport
   H+ [extracellular space] + D-proline [extracellular space] <-> H+ [cytoplasm] + D-proline [cytoplasm]
   Genes: SLC36A1 [HGNC:18761]
   Evidence: PMID 11390972, 11959859
   Note: NCD SAB D form

1448. D-proline transport, extracellular
   D-proline [cytoplasm] <-> D-proline [extracellular space]
   Note: added during gap-filling. Diffusion into the blood is assumed.

1449. fatty acid transport via diffusion
   all-cis-octadeca-6,9,12,15-tetraenoic acid [extracellular space] <-> all-cis-octadeca-6,9,12,15-tetraenoic acid [cytoplasm]
   Evidence: PMID 11788354, 12864740

1450. ATP-binding Cassette (ABC) TCDB:3.A.1.211.1
   H2O [cytoplasm] + ATP(4-) [cytoplasm] + all-cis-octadeca-6,9,12,15-tetraenoic acid [cytoplasm] -> ADP(3-) [cytoplasm] + H+ [cytoplasm] + phosphate [cytoplasm] + all-cis-octadeca-6,9,12,15-tetraenoic acid [extracellular space]
   Genes: ABCA1 [HGNC:29]
   Evidence: PMID 16858612

1451. Thiamine transport in via proton  antiport
   H+ [cytoplasm] + thiamine(1+) [extracellular space] <-> H+ [extracellular space] + thiamine(1+) [cytoplasm]
   Genes: SLC19A2 [HGNC:10938] or SLC19A3 [HGNC:16266]

1452. thiamine exit from the neterocytes
   H2O [cytoplasm] + ATP(4-) [cytoplasm] + thiamine(1+) [cytoplasm] -> ADP(3-) [cytoplasm] + H+ [cytoplasm] + phosphate [cytoplasm] + thiamine(1+) [extracellular space]
   Evidence: PMID 12645798, 10964259, 8254515
   Note: thiamine exit from the enterocytes, depends on sodium and energy mediated by Na/K ATPase. Thiamine exit is directly coupled to ATP hydrolysis (PMID: 12645798).

1453. tetradecanoate (transport)
   myristate [extracellular space] <-> myristate [cytoplasm]
   Genes: SLC27A2 [HGNC:10996]
   Evidence: PMID 10811962, 11161786

1454. ATP-binding Cassette (ABC) TCDB:3.A.1.211.1
   H2O [cytoplasm] + ATP(4-) [cytoplasm] + myristate [cytoplasm] -> ADP(3-) [cytoplasm] + H+ [cytoplasm] + phosphate [cytoplasm] + myristate [extracellular space]
   Genes: ABCA1 [HGNC:29]
   Evidence: PMID 16858612

1455. ATP-binding Cassette (ABC) TCDB:3.A.1.211.1
   H2O [cytoplasm] + ATP(4-) [cytoplasm] + dodecanoate [cytoplasm] -> ADP(3-) [cytoplasm] + H+ [cytoplasm] + phosphate [cytoplasm] + dodecanoate [extracellular space]
   Evidence: PMID 16858612

1456. Proposed Fatty Acid Transporter (FAT) TCDB:4.C.1.1.5
   dodecanoate [extracellular space] -> dodecanoate [cytoplasm]
   Evidence: PMID 11023036, 12739169, 12856180, 12883891, 1554704, 18021224, 4553030, 793184, 8725559, 8781017

1457. Zinc (Zn2+)-Iron (Fe2+) Permease (ZIP), TCDB:2.A.55.2.3
   H+ [extracellular space] + zinc(2+) [extracellular space] -> H+ [cytoplasm] + zinc(2+) [cytoplasm]
   Genes: SLC11A1 [HGNC:10907]
   Evidence: PMID 14530970

1458. Cation Diffusion Facilitator (CDF) TCDB:2.A.4.2.3
   zinc(2+) [cytoplasm] -> zinc(2+) [extracellular space]
   Genes: SLC30A1 [HGNC:11012]
   Evidence: PMID 12748859

1459. Major Facilitator(MFS) TCDB:2.A.1.14.6
   sodium(1+) [extracellular space] + phosphate [extracellular space] -> phosphate [cytoplasm] + sodium(1+) [cytoplasm]
   Genes: SLC17A1 [HGNC:10929]
   Evidence: PMID 12811560

1460. Nucleobase:Cation Symporter-2 (NCS2) TCDB:2.A.40.6.1
   2 sodium(1+) [extracellular space] + L-ascorbate [extracellular space] -> 2 sodium(1+) [cytoplasm] + L-ascorbate [cytoplasm]
   Genes: SLC23A1 [HGNC:10974]
   Evidence: PMID 12845532

1461. Concentrative Nucleoside Transporter (CNT) TCDB:2.A.41.2.3
   sodium(1+) [extracellular space] + 2'-deoxyuridine [extracellular space] -> sodium(1+) [cytoplasm] + 2'-deoxyuridine [cytoplasm]
   Genes: SLC28A1 [HGNC:11001] or SLC28A3 [HGNC:16484]
   Evidence: PMID 10772724, 12856181

1462. Concentrative Nucleoside Transporter (CNT) TCDB:2.A.41.2.4
   sodium(1+) [extracellular space] + 2'-deoxyinosine [extracellular space] -> sodium(1+) [cytoplasm] + 2'-deoxyinosine [cytoplasm]
   Genes: SLC28A2 [HGNC:11002] or SLC28A3 [HGNC:16484]
   Evidence: PMID 10772724, 12856181

1463. transport of L-Ascorbate by SVCT1 or SVCT2 transporter
   H2O [cytoplasm] + ATP(4-) [cytoplasm] + 2 sodium(1+) [extracellular space] + L-ascorbate [extracellular space] -> ADP(3-) [cytoplasm] + H+ [cytoplasm] + phosphate [cytoplasm] + 2 sodium(1+) [cytoplasm] + L-ascorbate [cytoplasm]
   Genes: SLC23A2 [HGNC:10973] or SLC23A1 [HGNC:10974]
   Evidence: PMID 11396616, 17222174, 18094143
   Note: SVCT1 and SVCT2 differ in their tissue distribution, SVCT1 is more ubiquitously expressed, where as SVCT1 is confined to intestine, liver and kidney. The Na+ symport transport is energized by Na+/K+ ATPase, therefore its a secondary active transport ( G.F.M. Ball (2006) Vitamins their role in the human body, Blackwell publishing, chapter 19, page 395-398). Vitamin C is absorbed only in ascorbate form, can be oxidized into dehydroascorbate, and can then enter the blood stream (Sareen S. Gropper, Jack L. Smith, James L. Groff (2009) Advanced nutrition and human metabolism, Wadsworth cengage lear

1464. transport of D-Galactose from extracellular space to cytosol of mucosal cells in small intestine
   H2O [cytoplasm] + ATP(4-) [cytoplasm] + 2 sodium(1+) [extracellular space] + D-galactose [extracellular space] -> ADP(3-) [cytoplasm] + H+ [cytoplasm] + phosphate [cytoplasm] + 2 sodium(1+) [cytoplasm] + D-galactose [cytoplasm]
   Genes: SLC5A1 [HGNC:11036]
   Evidence: PMID 17468205, 7730974, 14642859, 20522896
   Note: SGLT-1 can also transport sugars coupled with H+ instead of Na+, under conditions of decreased extra-cellular ph. However, the affinity for glucose decreases with H+ coupled transport. (PMID: 17468205). The transport system is energized by Na/K ATPase activity (PMID: 7730974, Journal of animal science (2001) volume 79, (E suppl) E59:E72). Reversible transport for SGLT-1 has been suggested in a 6-state model in PMCID: PMC3000923.

1465. release of nicotinate at the basolateral surface
   nicotinic acid [cytoplasm] -> nicotinic acid [extracellular space]
   Note: diffusion process. Hypothetically created. Nothing much is known about nicain exit from the enterocytes.

1466. Transport of Nicotinate
   H+ [extracellular space] + nicotinic acid [extracellular space] -> H+ [cytoplasm] + nicotinic acid [cytoplasm]
   Genes: SLC22A13 [HGNC:8494]
   Evidence: PMID 21749321, 15728713, 18411268
   Note: nicotinate is essential for life expansion, needs to be re-absorbed. Can be either obtainedfrom diet, from tryptophan or breakdown of proteins. Low pH is required for an efficient uptake. The orphan transporter is highly operative in PCT og kidneys. Some authors have also suggested involvement of SLC5A8 in niacin uptake when niacin is administered at high pharmacological doses (PMID: 21749321).

1467. adenosine transport (1:2 Na/Adn cotransport)
   2 sodium(1+) [extracellular space] + adenosine [extracellular space] -> 2 sodium(1+) [cytoplasm] + adenosine [cytoplasm]
   Genes: SLC28A3 [HGNC:16484]

1468. cytidine transport (1:2 Na/cytd cotransport)
   2 sodium(1+) [extracellular space] + cytidine [extracellular space] -> 2 sodium(1+) [cytoplasm] + cytidine [cytoplasm]
   Genes: SLC28A3 [HGNC:16484]

1469. guanosine transport in via sodium (1:2) symport
   2 sodium(1+) [extracellular space] + guanosine [extracellular space] -> 2 sodium(1+) [cytoplasm] + guanosine [cytoplasm]
   Genes: SLC28A3 [HGNC:16484]

1470. inosine transport in via sodium (1:2) symport
   2 sodium(1+) [extracellular space] + inosine [extracellular space] -> 2 sodium(1+) [cytoplasm] + inosine [cytoplasm]
   Genes: SLC28A3 [HGNC:16484]

1471. thymidine transport (1:2 Na/Thymd cotransport)
   2 sodium(1+) [extracellular space] + thymidine [extracellular space] -> 2 sodium(1+) [cytoplasm] + thymidine [cytoplasm]
   Genes: SLC28A3 [HGNC:16484]

1472. uridine transport in via sodium symport (1:2)
   2 sodium(1+) [extracellular space] + uridine [extracellular space] -> 2 sodium(1+) [cytoplasm] + uridine [cytoplasm]
   Genes: SLC28A3 [HGNC:16484]